1,2-(9Z,12Z,15Z-octadecatrienoyl)-3-O-[alpha-D-galactosyl-(1->6)-O-beta-D-galactosyl]-sn-glycerol (cpd25032) in ModelSEED biochemistry

formula C51H84O15, charge 0, mass 936.0; SMILES CC/C=C\C/C=C\C/C=C\CCCCCCCC(=O)OC[C@H](CO[C@@H]1O[C@H](CO[C@@H]2O[C@H](CO)[C@H](O)[C@H](O)[C@H]2O)[C@H](O)[C@H](O)[C@H]1O)OC(=O)CCCCCCC/C=C\C/C=C/C/C=C\CC; InChIKey KDYAPQVYJXUQNY-NCUIXIJTSA-N

Synonyms: 1-18:3-2-18:3-digalactosyldiacylglycerol; 18:3-18:3-DGDG

MetaCyc CPD-8081

Formed in:
- 1-18:3-2-18:2-digalactosyldiacylglycerol <=> 2 H+ + 1,2-(9Z,12Z,15Z-octadecatrienoyl)-3-O-[alpha-D-galactosyl-(1->6)-O-beta-D-galactosyl]-sn-glycerol (rxn24795, EC 1.14.99.-)
- 1-(9Z,12Z-octadecenoyl)-2-(9Z,12Z,15Z-octadecatrienoyl)-3-O-[alpha-D-galactosyl-(1->6)-O-beta-D-galactosyl]-sn-glycerol <=> 2 H+ + 1,2-(9Z,12Z,15Z-octadecatrienoyl)-3-O-[alpha-D-galactosyl-(1->6)-O-beta-D-galactosyl]-sn-glycerol (rxn24799, EC 1.14.99.-)
- UDP-galactose + 1,2-(9Z,12Z,15Z-octadecatrienoyl)-3-O-beta-D-galactosyl-sn-glycerol <=> UDP + H+ + 1,2-(9Z,12Z,15Z-octadecatrienoyl)-3-O-[alpha-D-galactosyl-(1->6)-O-beta-D-galactosyl]-sn-glycerol (rxn37851)
- O2 + 2 H+ + 1-18:3-2-18:2-digalactosyldiacylglycerol + 2 Reduced-ferredoxins <=> 2 H2O + 1,2-(9Z,12Z,15Z-octadecatrienoyl)-3-O-[alpha-D-galactosyl-(1->6)-O-beta-D-galactosyl]-sn-glycerol + 2 Oxidized-ferredoxins (rxn42124)
- O2 + 2 H+ + 1-(9Z,12Z-octadecenoyl)-2-(9Z,12Z,15Z-octadecatrienoyl)-3-O-[alpha-D-galactosyl-(1->6)-O-beta-D-galactosyl]-sn-glycerol + 2 Reduced-ferredoxins <=> 2 H2O + 1,2-(9Z,12Z,15Z-octadecatrienoyl)-3-O-[alpha-D-galactosyl-(1->6)-O-beta-D-galactosyl]-sn-glycerol + 2 Oxidized-ferredoxins (rxn47824)